4-(4-chloro-2-methylphenoxy)-N-hydroxybutanamide
Homo sapiens, Comparative Toxicogenomics Database, MeSH C554680

4-(4-chloro-2-methylphenoxy)-N-hydroxybutanamide results in decreased expression of mRNA:
- CFLAR (PMID 20446019)

4-(4-chloro-2-methylphenoxy)-N-hydroxybutanamide results in decreased expression of protein:
- CFLAR (PMID 20446019)

4-(4-chloro-2-methylphenoxy)-N-hydroxybutanamide results in increased degradation of protein:
- PARP1 (PMID 20446019)
